enviPath rule 5-Hydroxy-pyrrole derivative > 5-Oxo-4,5-dihydro-pyrrole derivative: [H][c:2]1[c:5]([H])[c:4]([n:6]([H:10])[c:1]1-[#8:3]([H]))-[#6:8](-[#8-:7])=[O:9]>>[H:10][#7:6]-1-[#6:1](=[O:3])-[#6:2]-[#6:5]=[#6:4]-1-[#6:8](-[#8-:7])=[O:9]

[H][c:2]1[c:5]([H])[c:4]([n:6]([H:10])[c:1]1-[#8:3]([H]))-[#6:8](-[#8-:7])=[O:9]
[H:10][#7:6]-1-[#6:1](=[O:3])-[#6:2]-[#6:5]=[#6:4]-1-[#6:8](-[#8-:7])=[O:9]